Reaction: D-Glyceraldehyde 3-phosphate + NADP+ + Hydrazine <-> H+ + NADPH + 3-Phosphoglycerohydrazide (SABIO-RK)
MetaNetX Reaction: MNXR131917

Streptococcus mutans: glyceraldehyde-3-phosphate dehydrogenase (NADP+) (EC 1.2.1.9), gapN (Q59931). Source: Engineered nonphosphorylating glyceraldehyde 3-phosphate dehydrogenase at position 268 binds hydroxylamine and hydrazine as acyl acceptors (PMID 11722561).
  D-Glyceraldehyde 3-phosphate + NADP+ + Hydrazine => NADPH + H+ + 3-Phosphoglycerohydrazide
  values for mutant E268A, pH 9.0, 25.0 °C: Km(Hydrazine) 0.112 M
  values for mutant E268Q, pH 9.0, 25.0 °C: Km(Hydrazine) 0.12 M